Pathway: phospholipid metabolism
Organism: Rhizobium leguminosarum bv. trifolii (strain WSM2304)

Class: Lipid metabolism

Member: Phosphate acyltransferase, gene plsX (Rleg2_1196), UniProt B5ZXV7, EC 2.3.1.274
  a fatty acyl-[ACP] + phosphate = an acyl phosphate + holo-[ACP] [RHEA:42292]
  Location: Cytoplasm
  Evidence for the pathway: by sequence model
